# CRP regulon (part 1 of 5)

Organism: Escherichia coli K-12 MG1655
Source: RegulonDB 14.5
Regulator type: transcription factor
Targets: 569 genes (441 activated, 84 repressed, 44 both)
Site symmetry: inverted-repeat
Sequences: binding site in capitals, flanks in lower case

CRP appears to interact with the Sxy protein to regulate some genes related to DNA uptake (natural competence). The residues Q194 and L196, located in the named Sxy Interacting Region (SIR) and close to the DNA-binding region in CRP, appear to be involved in the CRP-Sxy interaction . The CRP-Sxy complex recognized a DNA-binding site that has an asymmetric organization: it has two distinct half sites, one of which is similar to the canonical CRP DNA-binding site, but the other half site is less conserved . In E. coli and in some other bacteria, the putative regulon CRP-Sxy has been identified through microarray analysis .

Regulated transcription units and genes:
- malI (promoter malIp, sigma70): malI, DNA-binding transcriptional repressor MalI
    repressor when bound to cyclic-AMP, site ataaaaggtaAAACGTTTTATCTGTCACATAAtcagggagta at 17.5 from the transcription start; confirmed evidence (automated inference based on similarity to consensus sequences; binding of purified proteins; site mutation; gene expression analysis). PMID 15520470, 19054084
    activator when bound to cyclic-AMP, site tatcaaatttTAGTGAGGCATAAATCACATTAcgcaacgata at -43.5 from the transcription start; confirmed evidence (automated inference based on similarity to consensus sequences; binding of purified proteins; site mutation; binding of cellular extracts; gene expression analysis). PMID 19054084, 20141531, 1856179, 2670898
- exuT (promoter exuTp2): exuT, hexuronate transporter
    activator when bound to cyclic-AMP, site ccgaagatatTTTCGTGAGTTAGATCAATAAAcgtagttaaa at -161.5 from the transcription start; weak evidence (automated inference based on similarity to consensus sequences). PMID 11115104
    activator when bound to cyclic-AMP, site atattcccacATTTGTGATGGCTCTCACCTTTtaaagttgta at -39.5 from the transcription start; weak evidence (a person inferred or reviewed a computer inference of sequence function based on similarity to a consensus sequence.; automated inference based on similarity to consensus sequences; gene expression analysis). PMID 11115104, 29343727, 20923783
- ppdD-hofBC (promoter ppdDp, sigma70): ppdD, prepilin-type N-terminal cleavage/methylation domain-containing protein PpdD; hofB, T2SSE family protein; hofC, inner membrane protein HofC
    activator when bound to cyclic-AMP, site ttccccaactTTCTTCGTAACGCCTCGCAAATttcttgtctt at 20.5 from the transcription start; strong evidence (automated inference based on similarity to consensus sequences; binding of purified proteins). PMID 17068078
- hofMNOP (promoter hofMp, sigma38): hofM, DNA utilization protein HofM; hofN, DNA utilization protein HofN; hofO, DNA utilization protein HofO; hofP, DNA utilization protein HofP
    activator when bound to cyclic-AMP, site ggcgctgtaaATCTGCATCGGAATTTGCAGGCgaacatcttt at -80.5 from the transcription start; strong evidence (automated inference based on similarity to consensus sequences; binding of purified proteins). PMID 17068078
    activator when bound to cyclic-AMP, site gtataggccaTAAATCGAGCCTGCTCCCAGCAgaatgcaaca at 1.5 from the transcription start; strong evidence (automated inference based on similarity to consensus sequences; binding of purified proteins). PMID 17068078
- ascFB (promoter ascFp, sigma70): ascF, β-glucoside specific PTS enzyme IIBC component; ascB, cryptic 6-phospho-β-glucosidase AscB
    activator when bound to cyclic-AMP, site ggaaaaatatTCAGGTGACCGGTTTCACAAATataaaaaatg at -71.5 from the transcription start; strong evidence (inferred computationally without human oversight; binding of purified proteins). PMID 19633077
- udp (promoter udpP, sigma70): udp, uridine phosphorylase
    repressor when bound to cyclic-AMP, site gaagggtgatTTATGTGATTTGCATCACTTTTggtgggtaaa at -93.5 from the transcription start; confirmed evidence (a person inferred or reviewed a computer inference of sequence function based on similarity to a consensus sequence.; binding of purified proteins; site mutation; gene expression analysis). PMID 14499937, 15027196, 8626289, 10347150
    activator when bound to cyclic-AMP, site gcatttgcgtCATGGTGATGAGTATCACGAAAaaatgttaaa at -41.5 from the transcription start; confirmed evidence (a person inferred or reviewed a computer inference of sequence function based on similarity to a consensus sequence.; binding of purified proteins; site mutation; gene expression analysis). PMID 12391883, 14499937, 15027196, 8626289, 10347150
    activator when bound to cyclic-AMP, site gaagggtgatTTATGTGATTTGCATCACTTTTggtgggtaaa at -93.5 from the transcription start; confirmed evidence (a person inferred or reviewed a computer inference of sequence function based on similarity to a consensus sequence.; binding of purified proteins; site mutation; gene expression analysis). PMID 14499937, 15027196, 8626289, 10347150
- trg (promoter trgp, sigma28): trg, methyl-accepting chemotaxis protein Trg
    activator when bound to cyclic-AMP, site attgttgtaaAAATGTGACGCAAAGAGGTTTTtggtcataag at -52.5 from the transcription start; strong evidence (binding of purified proteins; automated inference based on similarity to consensus sequences). PMID 9813115, 19843224
- azuCR (promoter azuCp, sigma70): azuC, small regulatory membrane protein AzuC; azuR, small regulatory RNA AzuR
    repressor when bound to cyclic-AMP, site aaagattgatTTTTGTGATGGTTGTCATATTAtaagcgcaaa at -18.5 from the transcription start; weak evidence (a person inferred or reviewed a computer inference of sequence function based on similarity to a consensus sequence.; gene expression analysis). PMID 19734316
    repressor when bound to cyclic-AMP, site aaaggggtatTTATGTGATTTGTATCACATAAagattgattt at -48.5 from the transcription start; weak evidence (a person inferred or reviewed a computer inference of sequence function based on similarity to a consensus sequence.; gene expression analysis). PMID 19734316
- ykgR (promoter ykgRp, sigma70): ykgR, uncharacterized membrane protein YkgR
    activator when bound to cyclic-AMP, site atctattcaaATTTGTGATACATGTCAAAAAAttggttgacc at -41.5 from the transcription start; weak evidence (a person inferred or reviewed a computer inference of sequence function based on similarity to a consensus sequence.; gene expression analysis). PMID 19734316
- lsrACDBFG-tam (promoter lsrAp, sigma38): lsrA, Autoinducer-2 ABC transporter ATP binding subunit; lsrC, Autoinducer-2 ABC transporter membrane subunit LsrC; lsrD, Autoinducer-2 ABC transporter membrane subunit LsrD; lsrB, Autoinducer-2 ABC transporter periplasmic binding protein; lsrF, 3-hydroxy-2,4-pentadione 5-phosphate thiolase; lsrG, (4S)-4-hydroxy-5-phosphonooxypentane-2,3-dione isomerase; tam, trans-aconitate 2-methyltransferase
    activator when bound to cyclic-AMP, site gctcatttatATCTGTGATGGCAACCACAGTTtgactctacg at -142.5 from the transcription start; confirmed evidence (binding of purified proteins; site mutation; a person inferred or reviewed a computer inference of sequence function based on similarity to a consensus sequence.; gene expression analysis). PMID 15743955, 16321939
    activator when bound to cyclic-AMP, site aaatagcataAATTGTGATCTATTCGTCGGAAatatgtgcaa at -71.5 from the transcription start; confirmed evidence (binding of purified proteins; site mutation; gene expression analysis). PMID 15743955
- lsrRK (promoter lsrRp, sigma70): lsrR, DNA-binding transcriptional repressor LsrR; lsrK, autoinducer-2 kinase
    activator when bound to cyclic-AMP, site ttgcacatatTTCCGACGAATAGATCACAATTtatgctattt at -131.5 from the transcription start; confirmed evidence (binding of purified proteins; site mutation; gene expression analysis). PMID 15743955
    activator when bound to cyclic-AMP, site cgtagagtcaAACTGTGGTTGCCATCACAGATataaatgagc at -60.5 from the transcription start; confirmed evidence (binding of purified proteins; site mutation; a person inferred or reviewed a computer inference of sequence function based on similarity to a consensus sequence.; gene expression analysis). PMID 15743955, 16321939
- fadH (promoter fadHp): fadH, 2,4-dienoyl-CoA reductase
    activator when bound to cyclic-AMP, site ccgggcgtatTCTTTTTGAATCCCATCACAAAccccgcactc at -61.5 from the transcription start; weak evidence (a person inferred or reviewed a computer inference of sequence function based on similarity to a consensus sequence.; gene expression analysis). PMID 20622065
- uxaB (promoter uxaBp, sigma70): uxaB, tagaturonate reductase
    activator when bound to cyclic-AMP, site tcctcgattaAACCATGATCCGCGCCACACTTttctcataaa at -94.5 from the transcription start; weak evidence (a person inferred or reviewed a computer inference of sequence function based on similarity to a consensus sequence.). PMID 11115104
- mhpR-lacI (promoter mhpRp1, sigma70): mhpR, DNA-binding transcriptional activator MhpR; lacI, DNA-binding transcriptional repressor LacI
    activator when bound to cyclic-AMP, site gactcggacaAAATGTCGTTGCGCGCACAGTAcagcgcaact at -40.5 from the transcription start; strong evidence (a person inferred or reviewed a computer inference of sequence function based on similarity to a consensus sequence.; binding of purified proteins; gene expression analysis). PMID 20966094
- nadC (promoter nadCp): nadC, quinolinate phosphoribosyltransferase (decarboxylating)
    activator when bound to cyclic-AMP, site ggatctccttATATGTGGTGCTAATACCCGGTtcagagtagc at -45.5 from the transcription start; weak evidence (automated inference based on similarity to consensus sequences; gene expression analysis). PMID 21460078
- yaeQ-arfB-nlpE (promoter yaeQp): yaeQ, uncharacterized protein YaeQ; arfB, peptidyl-tRNA hydrolase, ribosome rescue factor; nlpE, sensor lipoprotein NlpE
    repressor when bound to cyclic-AMP, site actctgtttcGCAAGGTGACTATACCACACTCatttctgcaa at -73.5 from the transcription start; weak evidence (a person inferred or reviewed a computer inference of sequence function based on similarity to a consensus sequence.; gene expression analysis). PMID 21460078
- comR (promoter comRp): comR, DNA-binding transcriptional repressor ComR
    repressor when bound to cyclic-AMP, site actaaatgatAGATGTGATCTGGATCACATACaagatatttt at -152.5 from the transcription start; strong evidence (binding of purified proteins; a person inferred or reviewed a computer inference of sequence function based on similarity to a consensus sequence.; gene expression analysis). PMID 21460078, 17293424
- yeiP (promoter yeiPp): efpL, elongation factor protein EfpL
    activator when bound to cyclic-AMP, site tttgcaccagCAAAAGTGCGAATACCACTTGCccgaaaggcc at -44.5 from the transcription start; weak evidence (automated inference based on similarity to consensus sequences; gene expression analysis). PMID 21460078
- aaeXAB (promoter aaeXp): aaeX, DUF1656 domain-containing protein AaeX; aaeA, aromatic carboxylic acid efflux pump membrane fusion protein; aaeB, aromatic carboxylic acid efflux pump subunit AaeB
    activator when bound to cyclic-AMP, site actctgacttAAAAGTGATTTAGATCACATAAtatagataac at -63.5 from the transcription start; weak evidence (a person inferred or reviewed a computer inference of sequence function based on similarity to a consensus sequence.; automated inference based on similarity to consensus sequences; gene expression analysis). PMID 21460078, 29343727
- aaeR (promoter aaeRp): aaeR, DNA-binding transcriptional activator AaeR
    repressor when bound to cyclic-AMP, site gttatctataTTATGTGATCTAAATCACTTTTaagtcagagt at -2.5 from the transcription start; weak evidence (a person inferred or reviewed a computer inference of sequence function based on similarity to a consensus sequence.; automated inference based on similarity to consensus sequences; gene expression analysis). PMID 21460078, 29343727
- ldtB (promoter ldtBp): ldtB, L,D-transpeptidase LdtB
    repressor when bound to cyclic-AMP, site caaaggcaaaAAATGTGATTTCGTACACATCTgatttcactg at -63.5 from the transcription start; weak evidence (automated inference based on similarity to consensus sequences; a person inferred or reviewed a computer inference of sequence function based on similarity to a consensus sequence.; gene expression analysis). PMID 15520470, 21460078, 29343727
    activator when bound to cyclic-AMP, site caaaggcaaaAAATGTGATTTCGTACACATCTgatttcactg at -63.5 from the transcription start; weak evidence (automated inference based on similarity to consensus sequences; a person inferred or reviewed a computer inference of sequence function based on similarity to a consensus sequence.; gene expression analysis). PMID 15520470, 21460078, 29343727
- yeiW (promoter yeiWp): yeiW, putative metal-chelating domain-containing protein YeiW
    activator when bound to cyclic-AMP, site ggcctttcggGCAAGTGGTATTCGCACTTTTGctggtgcaaa at -42.5 from the transcription start; weak evidence (automated inference based on similarity to consensus sequences; gene expression analysis). PMID 21460078
- yaeP-rof (promoter yaePp): yaeP, PF06786 family protein YaeP; rof, modulator of Rho-dependent transcription termination
    repressor when bound to cyclic-AMP, site ttgcagaaatGAGTGTGGTATAGTCACCTTGCgaaacagagt at -19.5 from the transcription start; weak evidence (a person inferred or reviewed a computer inference of sequence function based on similarity to a consensus sequence.; gene expression analysis). PMID 21460078
- ybiT (promoter ybiTp): ybiT, ATP-binding protein YbiT
    activator when bound to cyclic-AMP, site cagtgaaatcAGATGTGTACGAAATCACATTTtttgcctttg at -97.5 from the transcription start; weak evidence (automated inference based on similarity to consensus sequences; a person inferred or reviewed a computer inference of sequence function based on similarity to a consensus sequence.; gene expression analysis). PMID 15520470, 21460078, 29343727
    repressor when bound to cyclic-AMP, site cagtgaaatcAGATGTGTACGAAATCACATTTtttgcctttg at -97.5 from the transcription start; weak evidence (automated inference based on similarity to consensus sequences; a person inferred or reviewed a computer inference of sequence function based on similarity to a consensus sequence.; gene expression analysis). PMID 15520470, 21460078, 29343727
- bhsA (promoter bhsAp, sigma24): bhsA, DUF1471 domain-containing multiple stress resistance outer membrane protein BhsA
    repressor when bound to cyclic-AMP, site aaaatatcttGTATGTGATCCAGATCACATCTatcatttagt at -36.5 from the transcription start; strong evidence (binding of purified proteins; a person inferred or reviewed a computer inference of sequence function based on similarity to a consensus sequence.; gene expression analysis). PMID 21460078, 17293424
- ampDE (promoter ampD): ampD, 1,6-anhydro-N-acetylmuramoyl-L-alanine amidase; ampE, protein AmpE
    repressor when bound to cyclic-AMP, site gctactctgaACCGGGTATTAGCACCACATATaaggagatcc at 6.5 from the transcription start; weak evidence (automated inference based on similarity to consensus sequences; gene expression analysis). PMID 21460078
- narQ (promoter narQp): narQ, sensor histidine kinase NarQ
    repressor when bound to cyclic-AMP, site tattctttatATGAGTGTTGTTATTACCCGACttacagggga at -0.5 from the transcription start; weak evidence (a person inferred or reviewed a computer inference of sequence function based on similarity to a consensus sequence.; gene expression analysis). PMID 21460078
- aegA: aegA, putative oxidoreductase AegA
    repressor when bound to cyclic-AMP; weak evidence (a person inferred or reviewed a computer inference of sequence function based on similarity to a consensus sequence.; gene expression analysis). PMID 21460078
- hfq-hflXKC (promoter hfqp3, sigma70): hfq, RNA-binding protein Hfq; hflX, ribosome rescue factor HflX; hflK, regulator of FtsH protease; hflC, regulator of FtsH protease
    repressor when bound to cyclic-AMP, site ctggctgcgtGGTTGGGAAGGGGTTCACTGGCttgacagtga at -96.5 from the transcription start; strong evidence (a person inferred or reviewed a computer inference of sequence function based on similarity to a consensus sequence.; binding of purified proteins; gene expression analysis). PMID 21840983
- cspE (promoter cspEp2, sigma70): cspE, transcription antiterminator and regulator of RNA stability CspE
    activator when bound to cyclic-AMP, site acatcaaaaaTAACGCGACTTTTATCACTTTTtagtaaagtt at -61.5 from the transcription start; confirmed evidence (a person inferred or reviewed a computer inference of sequence function based on similarity to a consensus sequence.; binding of purified proteins; site mutation; gene expression analysis). PMID 21926233
- patZ (promoter pkap, sigma70): patZ, peptidyl-lysine N-acetyltransferase
    activator when bound to cyclic-AMP, site gaaaaacgcaACATCTGGGTAGCATCACAGCAgaacagttag at -41.5 from the transcription start; weak evidence (automated inference based on similarity to consensus sequences; gene expression analysis). PMID 22059728
    activator when bound to cyclic-AMP, site ggcgagcattTTACCCGCTTTAAAACACGCTAtctggcagga at -81.5 from the transcription start; weak evidence (automated inference based on similarity to consensus sequences; gene expression analysis). PMID 22059728
- dpiBA (promoter dpiBp1): dpiB, sensor histidine kinase DpiB; dpiA, DNA-binding transcriptional dual regulator DpiA
    repressor when bound to cyclic-AMP, site ttcggcgtgaAATTTTGATTTATTTCACATAGagttagtggt at 45.5 from the transcription start; weak evidence (automated inference based on similarity to consensus sequences). PMID 22101843
- citCDEFXG (promoter citCp2): citC, citrate lyase synthetase; citD, citrate lyase acyl carrier protein; citE, citrate lyase β subunit; citF, citrate lyase α subunit; citX, apo-citrate lyase phosphoribosyl-dephospho-CoA transferase; citG, triphosphoribosyl-dephospho-CoA synthase
    repressor when bound to cyclic-AMP, site accactaactCTATGTGAAATAAATCAAAATTtcacgccgaa at 11.5 from the transcription start; weak evidence (automated inference based on similarity to consensus sequences). PMID 22101843
- gcvTHP (promoter gcvTp, sigma70): gcvT, aminomethyltransferase; gcvH, glycine cleavage system H protein; gcvP, glycine decarboxylase
    activator when bound to cyclic-AMP, site cctctgttgtTTATTTGATACCCATCACACTTtcatctcccg at -313.5 from the transcription start; confirmed evidence (a person inferred or reviewed a computer inference of sequence function based on similarity to a consensus sequence.; binding of purified proteins; site mutation; gene expression analysis). PMID 10074087
    activator when bound to cyclic-AMP, site gtcttattcaAATTGACTTTCTCATCACATCAtctttgtata at -145.5 from the transcription start; confirmed evidence (a person inferred or reviewed a computer inference of sequence function based on similarity to a consensus sequence.; binding of purified proteins; site mutation; gene expression analysis). PMID 10074087
- mcaS (promoter mcaSp): mcaS, small regulatory RNA McaS
    activator when bound to cyclic-AMP, site taacttatatTTTCGTGAAATCTGTCACTGAAgaaaattggc at -52.5 from the transcription start; strong evidence (a person inferred or reviewed a computer inference of sequence function based on similarity to a consensus sequence.; binding of purified proteins; gene expression analysis). PMID 22289118
- btsT (promoter yjiYp, sigma38): btsT, pyruvate:H+ symporter
    activator when bound to cyclic-AMP, site cacaatataaATATGTGATATGAATCACATATttatcgtcac at -132.5 from the transcription start; strong evidence (automated inference based on similarity to consensus sequences; site mutation; gene expression analysis). PMID 22685278
- fumAC (promoter fumAp, sigma70): fumA, fumarase A; fumC, fumarase C
    activator when bound to cyclic-AMP, site tggagccgcaAAAAGTCGTACTAGTCTCAGTTTttgttaaaaa at -47.0 from the transcription start; weak evidence (a person inferred or reviewed a computer inference of sequence function based on similarity to a consensus sequence.; gene expression analysis). PMID 31734389, 6397402
    activator when bound to cyclic-AMP, site atccctgtttTAATGTGGAAATTAATCCCACTattaaagcaa at -109.5 from the transcription start; weak evidence (a person inferred or reviewed a computer inference of sequence function based on similarity to a consensus sequence.; gene expression analysis). PMID 31734389, 6328431
    activator when bound to cyclic-AMP, site catgatcaatCCCTGTTTTAATGTGGAAATTAatcccactat at -117.5 from the transcription start; weak evidence (a person inferred or reviewed a computer inference of sequence function based on similarity to a consensus sequence.; gene expression analysis). PMID 31734389, 6328431
    activator when bound to cyclic-AMP, site caggcagtaaGTGAGAGAACAATGTCAAACAAaccctttcat at 63.5 from the transcription start; confirmed evidence (a person inferred or reviewed a computer inference of sequence function based on similarity to a consensus sequence.; binding of purified proteins; site mutation; gene expression analysis). PMID 22752906, 31734389
    activator when bound to cyclic-AMP, site aatggagagtGGCTGTGCTGCGCATAATACTTtgaacaggaa at -402.5 from the transcription start; weak evidence (automated inference based on similarity to consensus sequences; gene expression analysis). PMID 15659676, 31734389
- manA (promoter manAp, sigma70): manA, mannose-6-phosphate isomerase
    activator when bound to cyclic-AMP, site tttttaacaaAAACTGAGACTAGTACGACTTTTtgcggctcca at -64.0 from the transcription start; weak evidence (a person inferred or reviewed a computer inference of sequence function based on similarity to a consensus sequence.; gene expression analysis). PMID 31734389, 6397402
    repressor when bound to cyclic-AMP, site ttgctttaatAGTGGGATTAATTTCCACATTAaaacagggat at -1.5 from the transcription start; weak evidence (a person inferred or reviewed a computer inference of sequence function based on similarity to a consensus sequence.; gene expression analysis). PMID 31734389, 6328431
    repressor when bound to cyclic-AMP, site atagtgggatTAATTTCCACATTAAAACAGGGattgatcatg at 7.5 from the transcription start; weak evidence (a person inferred or reviewed a computer inference of sequence function based on similarity to a consensus sequence.; gene expression analysis). PMID 31734389, 6328431
- fumC (promoter fumCp2, sigma38): fumC, fumarase C
    activator when bound to cyclic-AMP, site atgacttcttCCAGCAGATACAACTCACACAAtgcacccgct at -53.5 from the transcription start; confirmed evidence (a person inferred or reviewed a computer inference of sequence function based on similarity to a consensus sequence.; binding of purified proteins; site mutation; gene expression analysis). PMID 22752906
    effect not stated when bound to cyclic-AMP, site gattatcgtcGGTCGTGATATTGCTCACGCCAaactgaaaga at -484.5 from the transcription start; confirmed evidence (a person inferred or reviewed a computer inference of sequence function based on similarity to a consensus sequence.; binding of purified proteins; site mutation; gene expression analysis). PMID 22752906
- ycdZ (promoter ycdZp4, sigma70): ycdZ, inner membrane protein YcdZ
    activator when bound to cyclic-AMP, site ttgttgcataAAATGTGTGCTCGATCTCATTCatggccgcgt at 4.0 from the transcription start; weak evidence (automated inference based on similarity to consensus sequences; gene expression analysis). PMID 23028500, 29343727
    activator when bound to cyclic-AMP, site tctgaagaatAAGTGTGATCTACGTCACTCATaactgcaacg at -48.0 from the transcription start; weak evidence (automated inference based on similarity to consensus sequences). PMID 23028500
    repressor when bound to cyclic-AMP, site tctgaagaatAAGTGTGATCTACGTCACTCATaactgcaacg at -48.0 from the transcription start; weak evidence (automated inference based on similarity to consensus sequences). PMID 23028500
    repressor when bound to cyclic-AMP, site ttgttgcataAAATGTGTGCTCGATCTCATTCatggccgcgt at 4.0 from the transcription start; weak evidence (automated inference based on similarity to consensus sequences; gene expression analysis). PMID 23028500, 29343727
- puuDRCBE (promoter puuDp, sigma38): puuD, γ-glutamyl-γ-aminobutyrate hydrolase; puuR, DNA-binding transcriptional repressor PuuR; puuC, γ-glutamyl-γ-aminobutyraldehyde dehydrogenase; puuB, γ-glutamylputrescine oxidase; puuE, 4-aminobutyrate aminotransferase PuuE
    repressor when bound to cyclic-AMP, site atttagtccaCTTTGTGAGATTGAGCATGGAAaatataatga at 63.5 from the transcription start; weak evidence (a person inferred or reviewed a computer inference of sequence function based on similarity to a consensus sequence.; inferred from expression pattern). PMID 23719730
- rmf (promoter rmfp): rmf, ribosome modulation factor
    activator when bound to cyclic-AMP, site tgcggaaaaaTTTGTTCCTCTTCACAttttttgtac at -106.5 from the transcription start; strong evidence (automated inference based on similarity to consensus sequences; binding of purified proteins; gene expression analysis). PMID 23475967
- raiAZ (promoter raiAp, sigma32): raiA, ribosome-associated inhibitor A; raiZ, small RNA RaiZ
    activator when bound to cyclic-AMP, site gacaaaattaTGAGATTTTCATCACAcattttgaca at -20.5 from the transcription start; strong evidence (automated inference based on similarity to consensus sequences; binding of purified proteins; gene expression analysis). PMID 23475967
- rplM-rpsI (promoter rplMp): rplM, 50S ribosomal subunit protein L13; rpsI, 30S ribosomal subunit protein S9
    repressor when bound to cyclic-AMP, site ggttaaaaccTGTCACAAATCACAAAaaggggtcga at -49.5 from the transcription start; strong evidence (automated inference based on similarity to consensus sequences; binding of purified proteins; gene expression analysis). PMID 23475967
- rpsF-priB-rpsR-rplI (promoter rpsFp, sigma70): rpsF, 30S ribosomal subunit protein S6; priB, primosomal replication protein N; rpsR, 30S ribosomal subunit protein S18; rplI, 50S ribosomal subunit protein L9
    activator when bound to cyclic-AMP, site catgatgaagTGTGATGAACTTCAAAtcagcgtgtt at -94.5 from the transcription start; strong evidence (automated inference based on similarity to consensus sequences; binding of purified proteins; gene expression analysis). PMID 23475967
- feaB (promoter feaBp1, sigma70): feaB, phenylacetaldehyde dehydrogenase
    activator when bound to cyclic-AMP, site tattgtcacgATTTGCGGAGCTTGTCACAGCTgacaaagcga at -71.5 from the transcription start; weak evidence (a person inferred or reviewed a computer inference of sequence function based on similarity to a consensus sequence.; gene expression analysis). PMID 8631685, 24013633
- cspD (promoter cspDp, sigma70): cspD, DNA replication inhibitor CspD
    activator when bound to cyclic-AMP, site ttcctgtcaaTAGCGTTAACTGCTTCAAATTTttgattcata at -83.5 from the transcription start; confirmed evidence (automated inference based on similarity to consensus sequences; binding of purified proteins; site mutation; gene expression analysis). PMID 24509317
    activator when bound to cyclic-AMP, site tatcgttggcATCAGCGACATCTGTCACATTCctgtcaatag at -112.5 from the transcription start; confirmed evidence (a person inferred or reviewed a computer inference of sequence function based on similarity to a consensus sequence.; binding of purified proteins; site mutation; gene expression analysis). PMID 24509317
- bglG (promoter bglGp2): bglG, transcriptional antiterminator BglG
    activator when bound to cyclic-AMP, site caaagttaatAACTGCGAGCATGGTCATATTTttatcaatag at -41.5 from the transcription start; confirmed evidence (automated inference based on similarity to consensus sequences; binding of purified proteins; site mutation; gene expression analysis). PMID 15520470, 20952573, 10792463
- casABCDE12 (promoter casAp, sigma70): casA, type I-E CRISPR system Cascade subunit CasA; casB, type I-E CRISPR system Cascade subunit CasB; casC, type I-E CRISPR system Cascade subunit CasC; casD, type I-E CRISPR system Cascade subunit CasD; casE, pre-CRISPR RNA endonuclease; cas1, multifunctional nuclease Cas1; cas2, CRISPR-associated endoribonuclease Cas2
    repressor when bound to cyclic-AMP, site tatgaatattTTATGTAATAAAATTCATGGtaattattat at -89.5 from the transcription start; strong evidence (a person inferred or reviewed a computer inference of sequence function based on similarity to a consensus sequence.; binding of purified proteins; gene expression analysis). PMID 24720807
- chiZPQ (promoter chiZp): chiZ, small regulatory RNA ChiZ; chiP, chitooligosaccharide outer membrane channel; chiQ, lipoprotein ChiQ
    activator when bound to cyclic-AMP, site catcaaaataTGTGCGGTTGCTCATGttcttacatt at -70.5 from the transcription start; weak evidence (a person inferred or reviewed a computer inference of sequence function based on similarity to a consensus sequence.). PMID 24593230
- pck (promoter pckp, sigma70): pck, phosphoenolpyruvate carboxykinase (ATP)
    activator when bound to cyclic-AMP, site cattcaggaaTGCGATTCCACTCACAatattcccgc at -90.5 from the transcription start; strong evidence (a person inferred or reviewed a computer inference of sequence function based on similarity to a consensus sequence.; binding of purified proteins; gene expression analysis). PMID 24814025, 31734389
    repressor when bound to cyclic-AMP, site gcaaccgtttCGTGACAGGAATCACGgagttttttg at 13.5 from the transcription start; strong evidence (a person inferred or reviewed a computer inference of sequence function based on similarity to a consensus sequence.; binding of purified proteins; gene expression analysis). PMID 24814025
- secB-gpsA (promoter secBp, sigma70): secB, protein export chaperone SecB; gpsA, glycerol-3-phosphate dehydrogenase
    activator when bound to cyclic-AMP, site ttccccagatTTTTATTGACGCACAGCACATTggcggctgtg at -61.5 from the transcription start; confirmed evidence (a person inferred or reviewed a computer inference of sequence function based on similarity to a consensus sequence.; binding of purified proteins; site mutation; gene expression analysis). PMID 10074084, 9023186
- ompW (promoter ompWp): ompW, outer membrane protein W
    repressor when bound to cyclic-AMP, site tcatatgtaaTGTGATCTATGTAGGAtcatttgtta at -42.5 from the transcription start; strong evidence (automated inference based on similarity to consensus sequences; binding of purified proteins; gene expression analysis). PMID 27303386, 2167178, 2173826
- csrC (promoter csrCp): csrC, small regulatory RNA CsrC
    repressor when bound to cyclic-AMP, site gagaaaattcTGCGATGCATGTCAAAtaagctatat at -113.5 from the transcription start; strong evidence (a person inferred or reviewed a computer inference of sequence function based on similarity to a consensus sequence.; binding of purified proteins; gene expression analysis). PMID 27551019
    repressor when bound to cyclic-AMP, site ccatacgcttTGTGAGACATTGCCGAtagtctttat at -160.5 from the transcription start; strong evidence (a person inferred or reviewed a computer inference of sequence function based on similarity to a consensus sequence.; binding of purified proteins; gene expression analysis). PMID 27551019
    repressor when bound to cyclic-AMP, site gatttttcggCGTGAGCGTTGTAAGTaaaagccata at -191.5 from the transcription start; strong evidence (a person inferred or reviewed a computer inference of sequence function based on similarity to a consensus sequence.; binding of purified proteins; gene expression analysis). PMID 27551019
- rseD-rpoE-rseABC (promoter rseDp2, sigma70): rseD, rpoE leader peptide; rpoE, RNA polymerase sigma factor RpoE; rseA, anti-sigma-E factor RseA; rseB, anti-sigma factor stabilizing protein RseB; rseC, regulatory protein RseC
    activator when bound to cyclic-AMP, site agcatcatgtTGTGCGGATAAACACCTgctattttaa at -23.0 from the transcription start; strong evidence (a person inferred or reviewed a computer inference of sequence function based on similarity to a consensus sequence.; binding of purified proteins; gene expression analysis). PMID 27629414
- exuR (promoter exuRp2, sigma70): exuR, DNA-binding transcriptional repressor ExuR
    repressor when bound to cyclic-AMP, site gcgattgaggTGGCGCAGGAAACACATAacgatcccgc at -127.0 from the transcription start; weak evidence (a person inferred or reviewed a computer inference of sequence function based on similarity to a consensus sequence.; gene expression analysis). PMID 27129867
- lgoR (promoter lgoRp4, sigma24): lgoR, putative DNA-binding transcriptional regulator LgoR
    activator when bound to cyclic-AMP, site aaatctttttTGTGAAAACACACgcataaaaat at 40.0 from the transcription start; weak evidence (a person inferred or reviewed a computer inference of sequence function based on similarity to a consensus sequence.; gene expression analysis). PMID 27129867
- yjjN: lgoD, L-galactonate oxidoreductase
    activator when bound to cyclic-AMP, site atttttatgcGTGTGTTTTCACAaaaaagattt at -82.0 from the first gene; weak evidence (a person inferred or reviewed a computer inference of sequence function based on similarity to a consensus sequence.; gene expression analysis). PMID 27129867
- yihW (promoter csqRp, sigma70): csqR, DNA-binding transcriptional dual regulator CsqR
    activator when bound to cyclic-AMP, site cgggatccctGACTGTGATCAAACCCGATCTTTtttgtcactt at -36.0 from the transcription start; strong evidence (manually curated inference based on sequence pattern discovery; binding of purified proteins; gene expression analysis). PMID 29453395
    repressor when bound to cyclic-AMP, site cgggatccctGACTGTGATCAAACCCGATCTTTtttgtcactt at -36.0 from the transcription start; strong evidence (manually curated inference based on sequence pattern discovery; binding of purified proteins; gene expression analysis). PMID 29453395
- xylE (promoter xylEp, sigma70): xylE, D-xylose:H+ symporter
    activator when bound to cyclic-AMP, site ataattatcaCAATTAAGATCACAGaaaagacatt at -80.0 from the transcription start; confirmed evidence (automated inference based on similarity to consensus sequences; binding of purified proteins; site mutation; gene expression analysis). PMID 29728462
- dgoRKADT (promoter dgoRp, sigma70): dgoR, DNA-binding transcriptional regulator DgoR; dgoK, 2-dehydro-3-deoxygalactonokinase; dgoA, 2-dehydro-3-deoxy-6-phosphogalactonate aldolase; dgoD, D-galactonate dehydrataseL-galactonate dehydratase; dgoT, D-galactonate:H+ symporter
    activator when bound to cyclic-AMP, site ttgttcttttTGTGATCTAAATTGTAGTAcaacaatata at -117.0 from the transcription start; confirmed evidence (automated inference based on similarity to consensus sequences; binding of purified proteins; site mutation; gene expression analysis). PMID 29728462
- rspA-rspB (promoter rspAp): rspA, mandelate racemase/muconate lactonizing enzyme family protein RspA; rspB, putative zinc-binding dehydrogenase RspB
    activator when bound to cyclic-AMP, site atacgcctttTTTTGTGATCACTCCGGCTTTTttcgatcttt at -60.5 from the transcription start; strong evidence (inferred computationally without human oversight; binding of purified proteins; high-throughput rna-seq evidence). PMID 30536863
- yqeF: yqeF, putative acyltransferase
    activator when bound to cyclic-AMP, site aggcatatttCCTTTGTGATAAAAATCACTTTttttaaacaa at -81.5 from the first gene; strong evidence (inferred computationally without human oversight; binding of purified proteins; high-throughput rna-seq evidence). PMID 30536863
- yahN: yahN, putative amino acid exporter YahN
    activator when bound to cyclic-AMP, site aaataagacaCTTTGTGATCTCTCTCGCACCCgattattttt at -30.5 from the first gene; strong evidence (inferred computationally without human oversight; binding of purified proteins; high-throughput rna-seq evidence). PMID 30536863
- psuKG: psuK, putative pseudouridine kinase; psuG, pseudouridine-5'-phosphate glycosidase
    activator when bound to cyclic-AMP, site tattgttctgTTCTGTGCATCCCGTCACAAATtcctcgcttt at -219.5 from the first gene; strong evidence (inferred computationally without human oversight; binding of purified proteins; high-throughput rna-seq evidence). PMID 30536863
- rihA: rihA, pyrimidine-specific ribonucleoside hydrolase RihA
    activator when bound to cyclic-AMP, site tgttacatccTGGCGTTACCCTTGTCGCAAAGaagcacacaa at -33.5 from the first gene; strong evidence (inferred computationally without human oversight; binding of purified proteins; high-throughput rna-seq evidence). PMID 30536863
- mokB: mokB, putative regulatory protein MokB
    activator when bound to cyclic-AMP, site ttaatgctatTGGAATGAAGAGAGTAACGAATggctaaactg at -201.5 from the first gene; strong evidence (inferred computationally without human oversight; binding of purified proteins; high-throughput rna-seq evidence). PMID 30536863
- ygeW: ygeW, putative carbamoyltransferase YgeW
    activator when bound to cyclic-AMP, site gctggcatcaATTTGTGATCAACCCCACACATtatccgtcaa at -157.5 from the first gene; strong evidence (inferred computationally without human oversight; binding of purified proteins; high-throughput rna-seq evidence). PMID 30536863

Encoded by: crp
Also called: GurB; Csm; Cap; Crp
Active forms: CRP-cyclic-AMP DNA-binding transcriptional dual regulator
Effectors that activate it: cyclic-AMP
